Pathway figure: Mating, osmoresponse, and cross talk pathways
Paper: A Third Osmosensing Branch in Saccharomyces cerevisiae Requires the Msb2 Protein and Functions in Parallel with the Sho1 Branch. Sean M. O'Rourke, et al. Mol Cell Biol. 2002 Jul;22(13):4739-4749. PMC133928, F1

Caption: Mating, osmoresponse, and cross talk pathways. (A) Components of each pathway are displayed. See the text for details. The cross talk pathway operates robustly in response to hyperosmotic shock in hog1 or pbs2 mutants. (B) Diagram of transmembrane proteins involved in the high-osmolarity-sensing pathway in yeast cells.
